Pathway: UDP-N-acetyl-alpha-D-glucosamine biosynthesis
Organism: Nitratidesulfovibrio vulgaris (strain DP4) (Desulfovibrio vulgaris)

Class: Nucleotide-sugar biosynthesis

Sub-pathway: N-acetyl-alpha-D-glucosamine 1-phosphate from alpha-D-glucosamine 6-phosphate (route II)
Step 2 of 2: Bifunctional protein GlmU, gene glmU (Dvul_0588), UniProt A1VAZ5, EC 2.7.7.23, 2.3.1.157
  alpha-D-glucosamine 1-phosphate + acetyl-CoA = N-acetyl-alpha-D-glucosamine 1-phosphate + CoA + H(+) [RHEA:13725]
  N-acetyl-alpha-D-glucosamine 1-phosphate + UTP + H(+) = UDP-N-acetyl-alpha-D-glucosamine + diphosphate [RHEA:13509]
  Cofactors: Mg(2+)
  Location: Cytoplasm
  Function: Catalyzes the last two sequential reactions in the de novo biosynthetic pathway for UDP-N-acetylglucosamine (UDP-GlcNAc). The C-terminal domain catalyzes the transfer of acetyl group from acetyl coenzyme A to glucosamine-1-phosphate (GlcN-1-P) to produce N-acetylglucosamine-1-phosphate (GlcNAc-1-P), which is converted into UDP-GlcNAc by the transfer of uridine 5-monophosphate (from uridine 5-triphosphate), a reaction catalyzed by the N-terminal domain.
  Evidence for the pathway: by sequence model

Sub-pathway: UDP-N-acetyl-alpha-D-glucosamine from N-acetyl-alpha-D-glucosamine 1-phosphate
Step 1 of 1: Bifunctional protein GlmU, gene glmU (Dvul_0588), UniProt A1VAZ5, EC 2.7.7.23, 2.3.1.157
  alpha-D-glucosamine 1-phosphate + acetyl-CoA = N-acetyl-alpha-D-glucosamine 1-phosphate + CoA + H(+) [RHEA:13725]
  N-acetyl-alpha-D-glucosamine 1-phosphate + UTP + H(+) = UDP-N-acetyl-alpha-D-glucosamine + diphosphate [RHEA:13509]
  Cofactors: Mg(2+)
  Location: Cytoplasm
  Evidence for the pathway: by sequence model
